Text mining of the figure suggests these Homo sapiens genes: IL1B, DUSP1, IL18, IRF1, GC

Caption: Regulation of IRF1 and IRF1-dependent late-phase gene expression by IL1B after DUSP1 silencing and glucocorticoid treatment. Schematics representing possible regulatory networks are shown. A, IL1B treatment results in the activation of MAPKs. This, along with the activation of other signaling pathway and inflammatory transcription factors, e.g. NF-κB and AP-1 (not shown), enhances expression of the negative feed-back regulator, DUSP1. After MAPK activation, the increased expression of DUSP1 is one mechanism by which MAPK activity is restored to basal. Expression of late-phase inflammatory genes by IL1B depends on IRF1 activation. IL1B-mediated activation of MAPKs negatively regulates the expression of IL1B-induced IRF1 and selected IRF1-dependent late-phase genes (e.g. CXCL10). B, with reduced DUSP1 expression there is reduced negative feedback control of MAPKs leading to enhanced MAPK activity (at 1 h) (bold) at the times where DUSP1 expression would have been elevated. This reduces IRF1 (gray) expression. C, in the presence of glucocorticoid co-treatment, DUSP1 expression is enhanced (bold) and promotes inactivation of MAPKs (gray). Loss of MAPK activity maintains the expression of IRF1 and selected IRF1-dependent late-phase genes (e.g. CXCL10) in the presence of glucocorticoids. However, because the expression of some of the IRF1-dependent late-phase genes (e.g. APOL6, CMPK2, CFB, HELZ2, IFIT1, IFIT3 iso1&2, MX1, and UBD) is variable but significantly repressed by glucocorticoids, additional glucocorticoid effectors must exist to exert repression of these other IRF1-dependent late-phase genes. Positive signaling/expression (blue) is represented by arrows. Negative effects are indicated (red) by lines ending in a T-bar.
Paper: DUSP1 Maintains IRF1 and Leads to Increased Expression of IRF1-dependent Genes. Suharsh Shah, et al. J Biol Chem. 2016 Oct 7;291(41):21802-21816. PMC5076847, F12
Pathway figure: Regulation of IRF1 and IRF1-dependent late-phase gene expression by IL1B after DUSP1 silencing and glucocorticoid treatment
